BMP Signaling in Osteoclast Regulation
The Role of BMP Signaling in Osteoclast Regulation. Brian Heubel, et al. J Dev Biol. 2021 Sep;9(3):24. PMC8293073, F5

The BMP-signaling pathway and RANKL signaling overlap. BMP stimulates the downstream signaling pathways by activating BMP receptors BMPRIa and BMPRII. The canonical SMAD pathway transduces the signal into the nucleus with the help of co-SMADs (SMAD4). The noncanonical BMP-signal is transduced by the recruitment of TAB2/TAK1 complex the BMP receptor through XIAP. Thus, activating the same downstream effector proteins as the RANKL signaling pathway. These proteins can then modulate the expression of osteoclast genes.

Candidate Homo sapiens genes, from OCR of the figure and alias matching: SMAD5, SMAD1, SMAD4, XIAP, TAB2, TRAF6
